iSF_1195: Methionine Metabolism
Organism: Shigella flexneri 2a str. 301
13 reactions and 12 genes.

reaction | equation | compartment | EC | gene rule | PMID
AHCYSNS: S-adenosylhomocysteine nucleosidase | S-Adenosyl-L-homocysteine + H2O -> Adenine + S-Ribosyl-L-homocysteine | cytosol | 3.2.2.9 | pfs | -
RHCCE: S-ribosylhomocysteine cleavage enzyme | S-Ribosyl-L-homocysteine -> 4,5-dihydroxy-2,3-pentanedione + L-Homocysteine | cytosol | 4.4.1.21 | ygaG | -
DHPTDCs2: 4,5-dihydroxy-2,3-pentanedione cyclization (spontaneous) | 4,5-dihydroxy-2,3-pentanedione -> (2R,4S)-2-methyl-2,4-dihydroxydihydrofuran-3-one | cytosol | - | none (spontaneous) | -
MTHTHFSs: (2R,4S)-2-methyl-2,3,3,4-tetrahydroxytetrahydrofuran synthesis (spontaneous) | H2O + (2R,4S)-2-methyl-2,4-dihydroxydihydrofuran-3-one -> (2R,4S)-2-methyl-2,3,3,4-tetrahydroxytetrahydrofuran | cytosol | - | none (spontaneous) | -
DHPTDCs: 4,5-dihydroxy-2,3-pentanedione cyclization (spontaneous) | 4,5-dihydroxy-2,3-pentanedione -> H2O + 4-hydroxy-5-methyl-3(2H)-furanone | cytosol | - | none (spontaneous) | -
METS: Methionine synthase | 5-Methyltetrahydrofolate + L-Homocysteine -> H+ + L-Methionine + 5,6,7,8-Tetrahydrofolate | cytosol | 2.1.1.13 | metH or metE | -
METAT: Methionine adenosyltransferase | ATP + H2O + L-Methionine -> S-Adenosyl-L-methionine + Phosphate + Diphosphate | cytosol | 2.5.1.6 | metK | -
METOX1s: Methionine oxidation (spontaneous) | Hydrogen peroxide + L-Methionine -> H2O + L-Methionine Sulfoxide | cytosol | - | none (spontaneous) | -
METSOXR1: L-methionine-S-oxide reductase | L-Methionine Sulfoxide + Reduced thioredoxin -> H2O + L-Methionine + Oxidized thioredoxin | cytosol | 1.8.4.14, 1.8.4.13 | (msrA and trxC) or (msrA and trxA) | -
METOX2s: Methionine oxidation 2 (spontaneous) | Hydrogen peroxide + L-Methionine -> H2O + L-methionine-R-sulfoxide | cytosol | - | none (spontaneous) | -
METSOXR2: L-methionine-R-sulfoxide reductase | L-methionine-R-sulfoxide + Reduced thioredoxin -> H2O + L-Methionine + Oxidized thioredoxin | cytosol | 1.8.4.14 | (yeaA and trxC) or (yeaA and trxA) | -
SHSL1: O-succinylhomoserine lyase (L-cysteine) | L-Cysteine + O-Succinyl-L-homoserine -> L-Cystathionine + H+ + Succinate | cytosol | 2.5.1.48 | metB | -
CYSTL: Cystathionine b-lyase | L-Cystathionine + H2O -> L-Homocysteine + Ammonium + Pyruvate | cytosol | 4.4.1.8 | malY or metC | -

Genes: pfs, malY, metC, metK, metH, metE, msrA, trxC, trxA, yeaA, ygaG, metB